SRSF9: pathway-derived functional interactions
Reactome functional interaction network. Organism: Homo sapiens.

- SRSF9 acts on [catalysis, same complex, shared input] ACIN1, AQR, BCAS2, BUD13, BUD31, C9ORF78, CACTIN, CASC3, CCAR1, CCDC12, CDC40, CDC5L, CHERP, CRNKL1, CTNNBL1, CWC15, CWC22, CWC25, CWC27, DDX41, DDX42, DDX46, DHX16, DHX35, DHX38, DHX8, DNAJC8, EIF4A3, FAM32A, FAM50A, GPATCH1, GPKOW, HSPA8, ISY1, LENG1, MAGOH, MAGOHB, MFAP1, NKAP, NSRP1, NXF1, NXF2, NXT1, PHF5A, PLRG1, PNN, PPIE, PPIG, PPIL1, PPIL2, PPIL3, PPIL4, PPP1R8, PPWD1, PRCC, PRKRIP1, PRPF18, PRPF19, PRPF38A, PUF60, RBM17, RBM22, RBM5, RBM8A, RBMX2, RNF113A, RNPS1, SAP18, SDE2, SF3A1, SF3A2, SF3A3, SF3B1, SF3B2, SF3B3, SF3B4, SF3B5, SF3B6, SLU7, SMNDC1, SNIP1, SNRPA1, SNRPB2, SNRPN, SNW1, STEEP1, SYF2, TCERG1, U2SURP, UBL5, UPF3B, WBP4, WDR70, XAB2, YJU2, ZMAT2, ZNF830.
- SRSF9 acts on [catalysis, shared input] CWF19L2, GCFC2, TFIP11.
- SRSF9 acts on and is acted on by [catalysis, same complex, shared input] DHX15, PQBP1, SNRPB, SNRPD1, SNRPD2, SNRPD3, SNRPE, SNRPF, SNRPG, WBP11.
- SRSF9 is acted on by [activation, shared input] AAAS, NDC1, NUP107, NUP133, NUP153, NUP155, NUP160, NUP188, NUP205, NUP210, NUP214, NUP35, NUP37, NUP42, NUP43, NUP50, NUP54, NUP58, NUP62, NUP85, NUP88, NUP93, NUP98, POM121, POM121C, RAE1, RANBP2, SEC13, SEH1L, TPR.
- SRSF9 is acted on by [catalysis, same complex, shared input] CLP1, CPSF6, CPSF7, NUDT21, PCF11.
- SRSF9 is functionally linked, without direction, to [same complex, shared input] ALYREF, CHTOP, DDX23, DDX39A, DDX39B, DDX5, DHX9, EFTUD2, GTF2F1, GTF2F2, HTATSF1, IK, LSM2, LSM3, LSM4, LSM5, LSM6, LSM7, LSM8, LUC7L3, MTREX, NCBP1, NCBP2, POLDIP3, POLR2A, POLR2B, POLR2C, POLR2D, POLR2E, POLR2F, POLR2G, POLR2H, POLR2I, POLR2J, POLR2K, POLR2L, PPIH, PRP4K, PRPF3, PRPF31, PRPF4, PRPF40A, PRPF6, PRPF8, RBM25, RBM39, RBM42, RBM7, SARNP, SART1, SF1, SMU1, SNRNP200, SNRNP27, SNRNP40, SNRNP70, SNRPA, SNRPC, SNU13, SRRM1, SRRM2, SRRT, SUGP1, THOC1, THOC2, THOC3, THOC5, THOC6, THOC7, TXNL4A, U2AF1, U2AF1L4, U2AF2, USP39, ZC3H11A.
- SRSF9 is functionally linked, without direction, to [same complex] CD2BP2, CPSF1, CPSF2, CPSF3, CPSF4, CSTF1, CSTF2, CSTF2T, CSTF3, ELAVL1, ELAVL2, FIP1L1, FUS, HNRNPA0, HNRNPA1, HNRNPA2B1, HNRNPA3, HNRNPC, HNRNPD, HNRNPF, HNRNPH1, HNRNPH2, HNRNPK, HNRNPL, HNRNPM, HNRNPR, HNRNPU, HNRNPUL1, PABPN1, PAPOLA, PCBP1, PCBP2, PTBP1, RBMX, SRSF1, SRSF11, SRSF2, SRSF3, SRSF4, SRSF5, SRSF6, SRSF7, SYMPK, WDR33, YBX1.